Hedgehog signalling at a glance
How do cilia organize signalling cascades?. Maxence V. Nachury. Philos Trans R Soc Lond B Biol Sci. 2014 Sep 5;369(1650):20130465. PMC4113109, Figure 2

Hedgehog signalling at a glance. The dynamic localization pattern of the Hedgehog (Hh) signalling molecules correlates with the states of pathway activation. In the absence of Hh ligand, the Hh receptor Patched 1 (Ptch1) is enriched in cilia and the seven-transmembrane protein Smoothened (Smo) is excluded from cilia and maintained into an inactive conformation. The Glioblastoma (Gli) transcription factors Gli2 and Gli3 enter cilia in complex with their partner and inhibitor Sufu (suppressor of Fused) and become processed into transcriptional repressors (GliR) either inside cilia or after exit from the cilia. In the presence of Hh ligand, Patched 1 disappears from the cilium and Smo accumulates in cilia in an active conformation. Active Smo somehow prevents the processing of Gli into GliR and promotes the formation of the transcriptional activator form of Gli (GliA). Many steps in the process remain mysterious, in particular how Patched 1 influences Smo activation and how Smo communicates to the Gli processing machinery. (Online version in colour.)

Possible Homo sapiens genes, matched automatically to the figure's text: SUFU, SMO, PTCH1
